ITGB1 (Homo sapiens): relations recorded in PhosphoSitePlus

ITGB1 has its phosphorylation controlled by ABL2 [PMID 16493040, 16946300, 17016520, 17473008, 18083107, 18180459 and 31 more]; CAMK2A [PMID 14502569, 14660602, 15949469, 16405888, 19115199, 21983960 and 6 more]; CAMK2B [PMID 14502569, 14660602, 15949469, 16405888, 19115199, 21983960 and 6 more]; PRKCA [PMID 18578522, 19115199, 19737024, 20926684, 21406692, 21712546 and 7 more]; PRKCE [PMID 14502569, 14660602, 15949469, 16405888, 19115199, 21983960 and 6 more].